Organism: Staphylococcus aureus (strain Mu50 / ATCC 700699)

Sub-pathway: protein N(6)-(lipoyl)lysine from octanoyl-[acyl-carrier-protein]
Member: Lipoyl synthase, gene lipA (SAV0924), UniProt P65285, EC 2.8.1.8
  [[Fe-S] cluster scaffold protein carrying a second [4Fe-4S](2+) cluster] + N(6)-octanoyl-L-lysyl-[protein] + 2 oxidized [2Fe-2S]-[ferredoxin] + 2 S-adenosyl-L-methionine + 4 H(+) = [[Fe-S] cluster scaffold protein] + N(6)-[(R)-dihydrolipoyl]-L-lysyl-[protein] + 4 Fe(3+) + 2 hydrogen sulfide + 2 5'-deoxyadenosine + 2 L-methionine + 2 reduced [2Fe-2S]-[ferredoxin] [RHEA:16585]
  Cofactors: [4Fe-4S] cluster
  Location: Cytoplasm
  Function: Catalyzes the radical-mediated insertion of two sulfur atoms into the C-6 and C-8 positions of the octanoyl moiety bound to the lipoyl domains of lipoate-dependent enzymes, thereby converting the octanoylated domains into lipoylated derivatives.
  Evidence for the pathway: by sequence model

Pathway: protein lipoylation via endogenous pathway (protein modification) in Staphylococcus aureus (strain Mu50 / ATCC 700699).
